MNXR143331: 4A-Hydroxytetrahydrobiopterin Dehydratase

Reaction: (4aS,6R)-4a-hydroxy-L-erythro-5,6,7,8-tetrahydrobiopterin (MNXM31340) = L-erythro-7,8-dihydrobiopterin (MNXM723641) + H2O (WATER)
Mass and charge balanced.
Compounds:
- (4aS,6R)-4a-hydroxy-L-erythro-5,6,7,8-tetrahydrobiopterin (MNXM31340; chebi:15642), C9H15N5O4, charge 0, SMILES C[C@H](O)[C@H](O)[C@H]1CNC2=NC(N)=NC(=O)[C@]2(O)N1
- L-erythro-7,8-dihydrobiopterin (MNXM723641; chebi:43029), C9H13N5O3, charge 0, SMILES C[C@H](O)[C@H](O)C1=NC2=C(NC1)NC(N)=NC2=O
- H2O (WATER; mnx:WATER), H2O, charge 0, SMILES [H]O[H]
EC numbers: 4.2.1.96 (4a-hydroxytetrahydrobiopterin dehydratase)

The same reaction in each source database:
- BiGG RE0830C (4A-Hydroxytetrahydrobiopterin Dehydratase): H2O H2O + 7,8-Dihydrobiopterin = Tetrahydrobiopterin-4a-carbinolamine
- BiGG RE0830N (4A-Hydroxytetrahydrobiopterin Dehydratase): H2O H2O + 7,8-Dihydrobiopterin = Tetrahydrobiopterin-4a-carbinolamine
- ModelSEED rxn24515 (4a-hydroxytetrahydrobiopterin dehydratase; (6R)-6-(L-erythro-1,2-dihydroxypropyl)-5,6,7,8-tetrahydro-4a-hydroxypterin hydro-lyase [(6R)-6-(L-erythro-1,2-dihydroxypropyl)-7,8-dihydro-6H-pterin-forming]; 4a-hydroxytetrahydrobiopterin hydro-lyase; 4alpha-hydroxy-tetrahydropterin dehydratase; RXN-7908.c; pterin-4alpha-carbinolamine dehydratase): 4alpha-hydroxy-5,6,7,8-tetrahydrobiopterin = H2O + BIOPTERIN
- ModelSEED rxn38441 (RXN-7908.d; (6R)-6-(L-erythro-1,2-dihydroxypropyl)-5,6,7,8-tetrahydro-4a-hydroxypterin hydro-lyase [(6R)-6-(L-erythro-1,2-dihydroxypropyl)-7,8-dihydro-6H-pterin-forming]; 4a-hydroxytetrahydrobiopterin dehydratase; 4a-hydroxytetrahydrobiopterin hydro-lyase; 4alpha-hydroxy-tetrahydropterin dehydratase; pterin-4alpha-carbinolamine dehydratase): 4alpha-hydroxy-5,6,7,8-tetrahydrobiopterin = H2O + BIOPTERIN
- ModelSEED rxn46151: 4alpha-hydroxy-5,6,7,8-tetrahydrobiopterin = H2O + 7,8-Dihydrobiopterin
- VMH RE0830C: 4a-hydroxytetrahydrobiopterin => Water + quinonoid dihydrobiopterin
- VMH RE0830N: 4a-hydroxytetrahydrobiopterin => Water + quinonoid dihydrobiopterin
